Reaction: PMF (MNXM01) [side 1] + toluene (MNXM889) [side 1] = PMF (MNXM01) [side 2] + toluene (MNXM889) [side 2]
Mass and charge balanced. Transport between compartments.

The same reaction in each source database:
- BiGG: H+ [cytosol] + Toluene [cytosol] = H+ [periplasm] + Toluene [periplasm]

Names: Toluene transport in via proton symport

Source identifiers: BiGG TOLt2pp
MetaNetX MNXR104916
